MNXR117582: molybdopterin synthase sulfurtransferase

Reaction: a carboxy-adenylated [small subunit of molybdopterin synthase] (MNXM10882) + a [molybdopterin synthase sulfurtransferase]-S-sulfanyl-L-cysteine (MNXM1562968) + a reduced two electron carrier (MNXM36) = a thiocarboxylated [small subunit of molybdopterin synthase] (MNXM13032) + a [molybdopterin synthase sulfurtransferase]-L-cysteine (MNXM1562967) + AMP (MNXM728294) + Acceptor (MNXM8975)
Not balanced or not checked.
Compounds:
- a carboxy-adenylated [small subunit of molybdopterin synthase] (MNXM10882; metacycM:Carboxyadenylated-MPT-synthases), C14H18N7O9P*, charge -1, SMILES [*]NCC(=O)NCC(=O)OP(=O)([O-])OC[C@H]1O[C@@H](N2C=NC3=C(N)N=CN=C32)[C@H](O)[C@@H]1O
- a [molybdopterin synthase sulfurtransferase]-S-sulfanyl-L-cysteine (MNXM1562968; metacycM:MOCS3-Cysteine-Persulfide), C3H5NOS2*2, charge 0, SMILES [*]N[C@@H](CSS)C([*])=O
- a reduced two electron carrier (MNXM36; metacycM:Donor-H2), H4*, charge 0, SMILES [H][*]([H])([H])[H]
- a thiocarboxylated [small subunit of molybdopterin synthase] (MNXM13032; metacycM:Thiocarboxylated-MPT-synthases), C4H7N2O2S*, charge 0, SMILES [*]NCC(=O)NCC(=O)S
- a [molybdopterin synthase sulfurtransferase]-L-cysteine (MNXM1562967; metacycM:MOCS3-Cysteine), C3H5NOS*2, charge 0, SMILES [*]N[C@@H](CS)C([*])=O
- AMP (MNXM728294; chebi:456215), C10H12N5O7P, charge -2, SMILES NC1=NC=NC2=C1N=CN2[C@@H]1O[C@H](COP(=O)([O-])[O-])[C@@H](O)[C@H]1O
- Acceptor (MNXM8975; keggC:C00028)
EC numbers: 2.8.1.11 (molybdopterin synthase sulfurtransferase)

The same reaction in each source database:
- MetaCyc RXN-12473: a carboxy-adenylated [small subunit of molybdopterin synthase] + a [molybdopterin synthase sulfurtransferase]-S-sulfanyl-L-cysteine + a reduced two electron carrier => a thiocarboxylated [small subunit of molybdopterin synthase] + a [molybdopterin synthase sulfurtransferase]-L-cysteine + AMP + an oxidized electron carrier + H+
